SynGO synapse annotation of Tuba1a
GO-CAM causal activity model. Organism: Mus musculus.
Rationale: Tubulins are generally important for axon outgrowth. In this paper a point mutation is made in TUBA1A-N102D, referred to as Tuba1a-ND. These animals show a lack of skeletal muscle innervation, which is caused by a defect in axon outgrowth (Fig3). On the diaphragms, the endplates of the axons that do make it to the muscle are disorganised and variable in size (average endplate area is 90±30 um2 in Tuba1aND/ND versus 70±5 um2 in Tuba1aND/+; Fig5 A-D). This is represented by de decrease in endplate potential amplitude and a larger asynchronous evoked response (Fig5E-H).. Experimental description: M&M:"ENU mutagenesis was performed (Kasarskis et al., 1998) on males of C57BL/6J background and then outcrossed onto 129S1/Svlmj background to score generation 3"

Annotated activities:
1. activity of Tuba1a [confocal microscopy, knockout, patch-clamp recording: PMID 26658218]
   part of: regulation of synapse organization (occurs in neuromuscular junction) [PMID 26658218]

Gene products: Tuba1a